Causal activity model. Organism: Mus musculus.

1. deoxyguanosine kinase activity, enabled by Dguok [direct assay: PMID 10455141]
   occurs in: mitochondrion [PMID 10455141]
   output: 2'-deoxyguanosine 5'-monophosphate(2-) [PMID 10455141]
   part of: nucleotide salvage (primary output 2'-deoxyguanosine 5'-monophosphate(2-)) [PMID 10455141]

2. deoxyguanosine kinase activity, enabled by Dck [sequence orthology: PMID 2539852]
   occurs in: cytosol [PMID 12363036]
   output: 2'-deoxyguanosine 5'-monophosphate(2-) [PMID 10455141]
   part of: nucleotide salvage (primary output 2'-deoxyguanosine 5'-monophosphate(2-)) [PMID 12363036]

3. deoxyguanosine kinase activity, enabled by Dguok [direct assay: PMID 10455141]
   occurs in: cytosol [PMID 10455141]
   output: 2'-deoxyguanosine 5'-monophosphate(2-) [PMID 10455141]
   part of: nucleotide salvage (primary output 2'-deoxyguanosine 5'-monophosphate(2-)) [PMID 10455141]

Gene products: Dck, Dguok

Model: dGMP salvage (Mouse)